Adechlorin
Type: chemical
Organism: Homo sapiens
Identifier: CID:125913

Targets:
Adechlorin (chemical) down-regulates the activity of ADA by chemical inhibition. PMID 2433905